Automatic matches of the figure's words to Homo sapiens gene names (unchecked): IGF1, CPD, RACK1, SRC, TCF4, MTOR, CDH1, ZEB1, DSG2, BAX, CCND1, JAK2, STAT3

Caption: The Structure and signaling pathway of TROP2. TROP2 consists of an extracellular domain, a transmembrane domain, and an intracellular domain. TROP2 affects tumor proliferation and migration through multiple pathways: 1) TROP2 interacts with IGF-1)and affects downstream signaling, such as the PI3K-AKT and MAPK pathways; 2) TROP2 regulates the expression of cyclin D1, cyclin E, and CDK to promote the cell cycle; 3) TROP2 promotes the transition from PIP2 to IP3 and DAG;4) TROP2 promotes the recruitment of RACK1 and contributes to spatial coupling between FAK and β1-integrin; 5) TROP2 transcriptionally regulates ZEB1 expression, contributes to the expression of E-cadherin; 6) TROP2 decreases the expression level of DSG2 to promote tumor cell invasion and migration by EGFR-AKT and DSG2-PG-β-catenin pathways; 7) TROP2 downregulated Bcl-2 and upregulated Bax; 8) TROP2 promotes cell motility and claudin-7 localization to cellular borders; 0) TROP2 promote JAK2-STAT3 signaling pathway
Paper: TROP2: as a promising target in lung cancer. Xing-xing Li, et al. Front Oncol. 2025;15(NA). PMC12420291, F1
Pathway figure: Structure and signaling pathway of TROP2
